Arabidopsis thaliana: enzymatic reactions outside pathways, EC 4.4

Source: AraCyc

Reactions:
- methiin => methanesulfenate + 2-aminoprop-2-enoate (EC 4.4.1.4; RXN-16176)
   enzyme: alliin lyase, encoded by AT1G34060, AT1G34040
- (+)-trans-isoalliin => (E)-prop-1-en-1-SO-peroxol + 2-aminoprop-2-enoate + H+ (EC 4.4.1.4; RXN-8909)
   enzyme: alliin lyase, encoded by AT1G34060, AT1G34040
- petiveriin => phenylmethanesulfenate + 2-aminoprop-2-enoate + H+ (EC 4.4.1.4; RXN-11524)
   enzyme: alliin lyase, encoded by AT2G25770, AT4G32870
- an apo-[C-phycocyanin β-subunit] + (2R,3E)-phycocyanobilin => a [C-phycocyanin β-subunit]-Cys155-phycocyanobilin (EC 4.4.1.30; RXN-15992)
   enzyme: phycobiliprotein beta-cysteine-155 phycobilin lyase, encoded by AT5G51020
- L-methionine + H2O => methanethiol + 2-oxobutanoate + ammonium (EC 4.4.1.11; METHIONINE-GAMMA-LYASE-RXN)
   enzyme: methionine γ-lyase, encoded by AT1G64660; evidence: PMID 17030798. Note: The first reported plant methionine &gamm;-lyase, involved in methionine degradation. Western blots showed that the enzyme expression was strongly induced by high levels of methionine.
- leukotriene A4 + glutathione => leukotriene C4 (EC 4.4.1.20; LEUKOTRIENE-C4-SYNTHASE-RXN)
   enzyme: leukotriene-C4 synthase, encoded by AT1G65820
- a reduced electron acceptor + L-selenocysteine => L-alanine + selenide + an oxidized electron acceptor + 2 H+ (EC 4.4.1.16; SELENOCYSTEINE-LYASE-RXN)
   enzyme: selenocysteine lyase, encoded by ABA3 (AT1G16540); evidence: PMID 11549764, 15561708, 11553608. Note: The activation of plant enzymes such as aldehyde oxidase (AO) and xanthine dehydrogenase (XDH) depends on the sulfo-form of molybdenum cofactor (moco). The sulfuration of moco is catalyzed by moco sulfurase (ABA3) that converts the dioxo-molybdenum center of the protein to a monooxo/monosulfur-molybdenum center. Moco sulfurase, isolated and cloned from Arabidopsis thaliana, is a two-domain protein that possesses an N-terminal ABA3-NifS domain expressing pyridoxal phosphate (PLP)-dependent sulfurase activity and a C-terminal domain probably involved in recognizing target enzymes and posttranslational activation of ABA3 [PMID 11553608]. The NifS domain of moco sulfurase binds PTP cofactor generating a enzyme-bound persulfide intermediate that results from the desulfuration of cysteine. Other than comparable NifS-like proteins the donor sulfur is not used for the formation of [Fe-S] cluster assembly but transferred to moco itself. It appears that ABA3 forms homodimer mediated by ABA3-NifS which allows mobilizing of two sulfurs for the dimeric target enzymes AO and XDH [PMID 15561708]. Moco sulfurase (ABA3) seems to be ubiquitously expressed in plants, the expression being strongly enhanced in response to drought, salt or abscisic acid (ABA) treatment [PMID 11549764]. In vitro experiments suggest that this enzyme can also catalyze the decomposition of L-selenocysteine, however, this compound is not expected to be a natural substrate for this enzyme [PMID 15561708].
   enzyme: selenocysteine lyase, encoded by AT5G66950
- ethiin => ethylsulfenate + 2-aminoprop-2-enoate + H+ (EC 4.4.1.4; RXN-8916)
   enzyme: alliin lyase, encoded by AT1G34060, AT1G34040
- D-cysteine + H2O => ammonium + pyruvate + hydrogen sulfide (EC 4.4.1.15; DCYSDESULF-RXN)
   enzyme: D-cysteine desulfhydrase, encoded by AT3G26115, AT1G48420
- L-djenkolate + H2O => S-(sulfanylmethyl)-L-cysteine + pyruvate + ammonium (EC 4.4.1.13; RXN-18212)
   enzyme: L-djenkolate β-lyase, encoded by AT3G57050; inhibited by (2S,3E)-2-amino-4-(2-aminoethoxy)but-3-enoate
- L-cysteine + H2O => pyruvate + hydrogen sulfide + ammonium (EC 4.4.1.1, 4.4.1.28; LCYSDESULF-RXN)
   enzyme: cystathionine gamma-lyase, encoded by AT5G26600
- L-cystine + H2O => S-sulfanyl-L-cysteine + pyruvate + ammonium (EC 4.4.1.35; CYSTHIOCYS-RXN)
   enzyme: L-cystine beta-lyase, encoded by AT4G23590
   enzyme: Cystine lyase CORI3, encoded by AT4G23600; evidence: PMID 12525491, 11351099, 11572481. Note: CORI3 has cystine-lyase activity based on in vitro assays using purified recombinant enzyme. However, this purified enzyme does not show any transaminase/aminotransferase activity using tyrosine, aspartate, alanine, or tryptophan together with 2-oxoglutarate as a substrate [PMID 12525491]. CORI3 transcript levels rise in response to salt [PMID 11351099] and jasmonic acid applications [PMID 11572481].
- an S-alkyl-L-cysteine S-oxide => an S-alkylsulfenate + 2-aminoprop-2-enoate (EC 4.4.1.4; ALLIIN-LYASE-RXN)
   enzyme: alliin lyase, encoded by AT1G34060
- alliin => allylsulfenate + 2-aminoprop-2-enoate (EC 4.4.1.4; RXN-8898)
   enzyme: alliin lyase, encoded by AT1G34060
- an apo-[phycoerythrocyanin β-subunit] + (2R,3E)-phycocyanobilin => a [phycoerythrocyanin β-subunit]-Cys155-phycocyanobilin (EC 4.4.1.30; RXN-15994)
   enzyme: phycobiliprotein beta-cysteine-155 phycobilin lyase, encoded by AT5G51020
- S-fenclorimyl-L-cysteine + H2O => 6-chloro-2-phenyl-4-sulfanylpyrimidine + pyruvate + ammonium (EC 4.4.1.13; RXN-19583)
   enzyme: S-fenclorimyl-L-cysteine β-lyase, encoded by AT3G57050
